Automatic matches of the figure's words to Homo sapiens gene names (unchecked): HNF4G, EZH2, WNT2
Automatic matches of the figure's words to Mus musculus gene names (unchecked): Hnf4g, su, Ezh2, Wnt2

Caption: Hypothetical model for lncRNA-DAW/EZH2/Wnt2 axisTranscription factor HNF4G binds to the liver-specific super-enhancer and activates the expression of lncRNA-DAW. lncRNA-DAW physically interacts with EZH2, a negative regulator of Wnt2. This interplay subsequently leads to the degradation of EZH2. lncRNA-DAW-mediated EZH2 degradation facilitates the de-repression of Wnt2 transcription, which eventually activates the Wnt/β-catenin pathway.
Paper: Super-enhancer-driven lncRNA-DAW promotes liver cancer cell proliferation through activation of Wnt/β-catenin pathway. Weicheng Liang, et al. Mol Ther Nucleic Acids. 2021 Dec 3;26:1351-1363. PMC8608597, F9
Pathway figure: Super-enhancer-driven lncRNA-DAW promotes liver cancer cell proliferation through activation of Wnt/Beta-catenin pathway
